Organism: Homo sapiens

Components:
- SKP1 (S-phase kinase-associated protein 1, UniProt P63208)
- RING1 (E3 ubiquitin-protein ligase RING1, UniProt Q06587)
- BCOR (BCL-6 corepressor, UniProt Q6W2J9)
- RYBP (RING1 and YY1-binding protein, UniProt Q8N488)
- KDM2B (Lysine-specific demethylase 2B, UniProt Q8NHM5)
- PCGF1 (Polycomb group RING finger protein 1, UniProt Q9BSM1)

EC: 2.3.2.27
Evidence: biological system reconstruction evidence based on inference from background scientific knowledge used in manual assertion (ECO:0005547)
References: PMID 22325352, PMID 27568929, PMID 33202645, PMID 34680880

Complex: Non-canonical polycomb repressive complex 1.1, RING1-PCGF1-RYBP variant
Complex Portal accession: CPX-2354
Also called: ncPRC1.1 complex; Non-canonical PRC1 complex

E3 ubiquitin-protein ligase that acts as a transcriptional repressor by mediating the monoubiquitination of Lys-119 of histone H2A, compacting chromatin, stalling RNA polymerase II and transcriptionally silencing genes critical for development. KDM2B contributes to generic genomic localization of this complex variant around promoters and other loci enriched for unmethylated CpG islands.

Properties: The RING1 and PCGF component associate through extensive contacts between partially hydrophilic surfaces of their RING fingers, forming a heterodimeric RING ubiquitin ligase. The RYBP/YAF2 subunit appears to play an important role in stimulating the E3 ubiquitin ligase activity of RING1

Gene Ontology: chromatin (GO:0000785); heterochromatin formation (GO:0031507); PRC1 complex (GO:0035102); negative regulation of DNA-templated transcription (GO:0045892); histone ubiquitin ligase activity (H2A-K119 specific) (GO:0140862)